CABLES1
Type: protein
Organism: Homo sapiens
Identifier: Q8TDN4
Protein name: CDK5 and ABL1 enzyme substrate 1

Curated causal relations that act on it:
- 14-3-3 (protein family: YWHAQ, YWHAB, SFN, YWHAG, YWHAE, YWHAZ, YWHAH) down-regulates the activity of CABLES1 by binding.
  Evidence (PMID 25361894; in vitro): Here, we report that Cables1 levels are controlled by a phosphorylation and 14-3-3-dependent mechanism. Mutagenic analyses identified two residues, T44 and T150, that are specifically critical for 14-3-3 binding and that serve as substrates for phosphorylation by the cell survival kinase Akt, which by binding directly to Cables1 recruits 14-3-3 to the complex.Ectopic expression of activated Akt (AKT1) prevented Cables1-induced apoptosis.
- AKT1 (RAC-alpha serine/threonine-protein kinase) down-regulates the activity of CABLES1 by phosphorylation at Thr415 (AFGARRNtIDSTSSF), Thr309 (APLRRCRtLSGSPRP).
  Evidence (PMID 25361894; in vitro): Here, we report that Cables1 levels are controlled by a phosphorylation and 14-3-3-dependent mechanism. Mutagenic analyses identified two residues, T44 and T150, that are specifically critical for 14-3-3 binding and that serve as substrates for phosphorylation by the cell survival kinase Akt, which by binding directly to Cables1 recruits 14-3-3 to the complex.Ectopic expression of activated Akt (AKT1) prevented Cables1-induced apoptosis.
- CDK3 (Cyclin-dependent kinase 3) acts, with unknown effect, on CABLES1 by phosphorylation at Ser273 (PGQGGSTsAFEQLQR).
  Evidence (PMID 11733001; Chlorocebus aethiops): P70ik3-1 is phosphorylated by either cyclin A/cdk3 or cyclin E/cdk3 reconstituted in COS7 cells. Accordingly, we can conclude that in COS7 cells, Ser274 in p70ik3-1 is phosphorylated by endogenous kinases other than cdk5 (Fig. 4), at least one of which is cdk3 as shown in this work. Currently, however, the question of how ik3-1 function is modified by its cdk3-mediated phosphorylation of Ser274 remains to be adressed.
- CDK5 (Cyclin-dependent kinase 5) acts, with unknown effect, on CABLES1 by phosphorylation at Ser313 (RCRTLSGsPRPKNFK).
  Evidence (PMID 11733001; Chlorocebus aethiops): P70ik3-1 is phosphorylated by either cyclin A/cdk3 or cyclin E/cdk3 reconstituted in COS7 cells. Accordingly, we can conclude that in COS7 cells, Ser274 in p70ik3-1 is phosphorylated by endogenous kinases other than cdk5 (Fig. 4), at least one of which is cdk3 as shown in this work. Currently, however, the question of how ik3-1 function is modified by its cdk3-mediated phosphorylation of Ser274 remains to be adressed.
- CyclinE1/CDK3 (complex: CCNE1, CDK3) acts, with unknown effect, on CABLES1 by phosphorylation at Ser273 (PGQGGSTsAFEQLQR).
  Evidence (PMID 11733001; Chlorocebus aethiops): P70ik3-1 is phosphorylated by either cyclin A/cdk3 or cyclin E/cdk3 reconstituted in COS7 cells. Accordingly, we can conclude that in COS7 cells, Ser274 in p70ik3-1 is phosphorylated by endogenous kinases other than cdk5 (Fig. 4), at least one of which is cdk3 as shown in this work. Currently, however, the question of how ik3-1 function is modified by its cdk3-mediated phosphorylation of Ser274 remains to be adressed.